Regulon: THI3 regulon
Species: Candida glabrata CBS138
Database: YEASTRACT+
Systematic name: CAGL0L06842g
Targets: 5 genes: 0 with DNA binding evidence, 5 with expression evidence, 0 with both
Sign: positive means that the factor raises the gene's expression

YFP - wt vs TF mutant (indirect evidence; PMID 37285346). Strain DG5. Condition: SD medium without thiamine. Genes negatively regulated (5):
CAGL0C05071g, PDC5, CAGL0M01166g, PDC1, PMU3
